Organism: Streptomyces coelicolor (strain ATCC BAA-471 / A3(2) / M145)

Sub-pathway: GMP from XMP (L-Gln route)
Step 1 of 1: GMP synthase [glutamine-hydrolyzing], gene guaA (SCO4785), UniProt Q9L0H2, EC 6.3.5.2
  XMP + L-glutamine + ATP + H2O = GMP + L-glutamate + AMP + diphosphate + 2 H(+) [RHEA:11680]
  Function: Catalyzes the synthesis of GMP from XMP.

Pathway: GMP biosynthesis (purine metabolism) in Streptomyces coelicolor (strain ATCC BAA-471 / A3(2) / M145).
